Organism: Marinomonas sp. (strain MWYL1)

Sub-pathway: deamido-NAD(+) from nicotinate D-ribonucleotide
Step 1 of 1: Probable nicotinate-nucleotide adenylyltransferase, gene nadD (Mmwyl1_2851), UniProt A6VZ84, EC 2.7.7.18
  nicotinate beta-D-ribonucleotide + ATP + H(+) = deamido-NAD(+) + diphosphate [RHEA:22860]
  Function: Catalyzes the reversible adenylation of nicotinate mononucleotide (NaMN) to nicotinic acid adenine dinucleotide (NaAD).
  Evidence for the pathway: by sequence model

Pathway: NAD(+) biosynthesis (cofactor biosynthesis) in Marinomonas sp. (strain MWYL1).
